Regulon: MRR2 regulon
Species: Candida albicans SC5314
Database: YEASTRACT+
Systematic name: C3_07860C_A
Product: Mrr2p
Targets: 109 genes: 0 with DNA binding evidence, 109 with expression evidence, 0 with both
Sign: positive means that the factor raises the gene's expression

GFP - wt vs TF mutant (indirect evidence; PMID 23844834). Strain SC5314. Condition: YPD medium + 10?g/ml fluphenazine. Genes positively regulated (1):
CDR1

GFP - wt vs TF mutant (indirect evidence; PMID 23844834). Strain SC5314. Condition: YPD medium + 10 ?g/ml oestradiol. Genes positively regulated (1):
CDR1

GFP - wt vs TF mutant (indirect evidence; PMID 23844834). Strain SC5314. Condition: YPD medium 50 ?g/ml+ fluconazole. Genes positively regulated (1):
CDR1

GFP - wt vs TF mutant (indirect evidence; PMID 23844834). Strain SC5314. Condition: YPD. Genes positively regulated (1):
CDR1

GFP - wt vs TF mutant (indirect evidence; PMID 28953977). Strain SC5314. Condition: Control, YPD, 30.C. Genes positively regulated (1):
FLU1

RT-PCR - wt vs TF mutant (indirect evidence; PMID 30104273). Strain SN152. Condition: 1-Dodecanol stress (50 microM). Genes positively regulated (1):
CDR1

RT-PCR - wt vs TF mutant (indirect evidence; PMID 30104273). Strain SN152. Condition: Farnesol stess (50 microM). Genes positively regulated (1):
CDR1

Western blot - wt vs TF mutant (indirect evidence; PMID 30104273). Strain SN152. Condition: Farnesol stess (50 microM). Genes positively regulated (1):
CDR1

Western blot - wt vs TF mutant (indirect evidence; PMID 30104273). Strain SN152. Condition: Fluphenazinee stress (25 microM). Genes positively regulated (1):
CDR1

Microarray analysis - WT vs TF Deletion (indirect evidence; PMID 22359502). Strain DAY185. Condition: Grown from overnight YPD cultures and inoculated into 50 ml Spider medium at OD 0.2 for 8 hours at 37°C with 220-rpm agitation. Transcription factor gene deletion. Genes positively regulated (55):
ACE2, ALS4, ALS7, C1_11270W_A, CWP419, C2_00750W_A, ZRT3, C3_00170C_A, C3_01540W_A, C4_01710C_A, C7_04320W_A, CBK1, CDR1, CHS1, CHT1, CHT2, CHT3, CIT1, CRZ2, CR_08260C_A, CSH1, CSR1, DCW1, ENG1, ERG25,
ERG6, FDH1, FGR23, FGR41, GCA2, HTA2, MET10, NRG1, PGA14, PGA38, PGA53, PGA6, PGA62, PHO89, PHR2, PIL1, PIR1, PLB4.5, PMT1, PRA1, RHD3, SCW11, TPK1, TPO3, TRX1,
XYL2, YWP1, ZCF28, ZRT101, ZRT2

Microarray analysis - WT vs TF Deletion (indirect evidence; PMID 22359502). Strain DAY185. Condition: Grown from overnight YPD cultures and inoculated into 50 ml Spider medium at OD 0.2 for 8 hours at 37°C with 220-rpm agitation. Transcription factor gene deletion. Genes negatively regulated (53):
ADH5, AGP2, ALS1, ALS3, ALS5, C1_08350C_A, C2_07630C_A, C3_07350W_A, C4_00860C_A, C6_04420W_A, CHK1, CPH2, CRH11, DAK2, EAP1, ECE1, ERG1, FLO8, GCN4, GNP1, GPI1, HGT6, HOG1, HWP1, HYR1,
IHD1, KIP4, KRE1, MAE1, MKC1, PFK1, PGA1, PGA13, PGA18, PGA33, PGA34, PGA4, PGA48, PGA54, PIN3, PLB5, RBT1, RNR22, SAP9, SOD5, SPT14, SUN41, UCF1, UGP1, UME6,
UTR2, YHB1, ZFU2
